proline-rich protein 12
KEGG ortholog K28428
Symbol: PRR12

Diseases
* Neuroocular syndrome (H02947)

Functional classification
* KEGG Orthology (KO) > Brite Hierarchies > Protein families: genetic information processing > Chromosome and associated proteins
* Chromosome and associated proteins > Eukaryotic type > Sister chromatid cohesion proteins > Other sister chromatid cohesion factors

Genes in model organisms
* Homo sapiens (human): PRR12
* Mus musculus (house mouse): Prr12
* Rattus norvegicus (rat): Prr12
* Danio rerio (zebrafish): prr12b, prr12a

References
* Nguyen AL et al. Co-essentiality analysis identifies PRR12 as a cohesin interacting protein and contributor to genomic integrity. Dev Cell 60:1217-1233.e7 (2025) PMID:39742660
